Pathway: 2-deoxy-D-ribose 1-phosphate degradation
Organism: Streptococcus pneumoniae (strain P1031)

Class: Carbohydrate degradation

Sub-pathway: D-glyceraldehyde 3-phosphate and acetaldehyde from 2-deoxy-alpha-D-ribose 1-phosphate
Step 1 of 2: Phosphopentomutase, gene deoB (SPP_0835), UniProt C1CJR8, EC 5.4.2.7
  2-deoxy-alpha-D-ribose 1-phosphate = 2-deoxy-D-ribose 5-phosphate [RHEA:27658]
  alpha-D-ribose 1-phosphate = D-ribose 5-phosphate [RHEA:18793]
  Cofactors: Mn(2+)
  Location: Cytoplasm
  Evidence for the pathway: by sequence model
Step 2 of 2: Deoxyribose-phosphate aldolase, gene deoC (SPP_0849), UniProt C1CJT2, EC 4.1.2.4
  2-deoxy-D-ribose 5-phosphate = D-glyceraldehyde 3-phosphate + acetaldehyde [RHEA:12821]
  Location: Cytoplasm
  Evidence for the pathway: by sequence model
